# (Gal)2 (GlcNAc)4 (LFuc)1 (Man)3 (Neu5Ac)3 (Asn)1
KEGG glycan G05027

[Properties]
Mass: 2643.4 (Asn)
Composition: (Gal)2 (GlcNAc)4 (LFuc)1 (Man)3 (Neu5Ac)3 (Asn)1

[Cross-references]
CCSD
GlyTouCan: G50427EN
JCGGDB: JCGG-STR029132
